Type: protein
Organism: Homo sapiens

Curated causal relations that act on it:
- Ub:E2 (complex: E2 conjugating enzyme, Ubiquitin) up-regulates the activity of [this protein] by ubiquitination.
  Evidence (PMID 34199813; Homo sapiens): The ubiquitination process is mediated sequentially by three classes of enzymes consisting of a Ub-activating enzyme E1, a Ub-conjugating enzyme E2, and a Ub ligase E3. Ub is first activated by E1 in an adenosine 5′-triphosphate (ATP)-dependent manner t

Regulated entity: ZBTB12
Identifier: Q9Y330
Protein name: Zinc finger and BTB domain-containing protein 12